SRSF11: innate immunity interactions
Curated in InnateDB. Organism: Homo sapiens.

ZRANB2 interacts with SRSF11 (physical association). anti tag coimmunoprecipitation, epithelial cell, embryonic kidney cell line, PMID 26186194